# Tetrapeptide
KEGG compound C01960

[Properties]
  Formula: C8H10N4O5R4

[Cross-references]
  PubChem: 5061
  ChEBI: 48030
